TRNA modification in Pelobacter propionicus (strain DSM 2379 / NBRC 103807 / OttBd1)

Class: tRNA modification

Member: tRNA-cytidine(32) 2-sulfurtransferase, gene ttcA (Ppro_3499), UniProt A1AUS1, EC 2.8.1.-
  cytidine(32) in tRNA + S-sulfanyl-L-cysteinyl-[cysteine desulfurase] + AH2 + ATP => 2-thiocytidine(32) in tRNA + L-cysteinyl-[cysteine desulfurase] + A + AMP + diphosphate + H(+) [RHEA:57048]
  Cofactors: Mg(2+), [4Fe-4S] cluster
  Location: Cytoplasm
  Function: Catalyzes the ATP-dependent 2-thiolation of cytidine in position 32 of tRNA, to form 2-thiocytidine (s(2)C32). The sulfur atoms are provided by the cysteine/cysteine desulfurase (IscS) system.
  Evidence for the pathway: by sequence model
